Type: protein family
Organism: Homo sapiens

Targets:
[this protein family] up-regulates the activity of ABCB1 by dephosphorylation at Ser671, Ser661, Ser667. PMID 24333728
[this protein family] up-regulates the activity of GAD2 by phosphorylation. PMID 15147202
[this protein family] up-regulates the activity of GNE by phosphorylation. PMID 10745088
[this protein family] up-regulates the activity of GRM5 by phosphorylation. PMID 15894802
[this protein family] up-regulates the activity of GSTA4 by phosphorylation at Thr193. PMID 12646569
[this protein family] up-regulates the activity of KCNJ1 by phosphorylation at Ser201, Ser4. PMID 12221079
[this protein family] stabilizes KLHL3 by phosphorylation at Ser433. PMID 25313067
[this protein family] up-regulates the activity of MBD4 by phosphorylation at Ser262, Ser165. PMID 23195996
[this protein family] up-regulates the activity of NOXO1 by phosphorylation at Ser159. PMID 28336130
[this protein family] up-regulates the activity of PPP1R14B by phosphorylation at Thr57. PMID 10606530
[this protein family] up-regulates the activity of SLITRK1 by phosphorylation at Ser695. PMID 19640509
[this protein family] up-regulates the activity of TRPV4 by phosphorylation at Ser162, Ser189, Thr175. PMID 19661060
[this protein family] down-regulates the activity of AQP4 by phosphorylation at Ser180. PMID 19761816
[this protein family] down-regulates the activity of ARHGAP17 by phosphorylation at Ser702. PMID 26507661
[this protein family] down-regulates the activity of ARHGEF6 by phosphorylation at Ser684, Ser640. PMID 26507661
[this protein family] down-regulates the activity of KCNK9 by phosphorylation at Thr341. PMID 17374744
[this protein family] down-regulates the activity of NOS3 by phosphorylation. PMID 24379783
[this protein family] down-regulates the activity of SCN2A by phosphorylation. PMID 32599005
[this protein family] down-regulates the activity of SUN1 by phosphorylation at Ser113. PMID 28831067

Regulator: PKC
Identifier: SIGNOR-PF53
Members: PRKCG, PRKCB, PRKCA, PRKCH, PRKCI, PRKCE, PRKCQ, PRKCZ, PRKCD